# Olfactory transduction - Homo sapiens (human)
KEGG pathway hsa04740
Organism: Homo sapiens (human) (Eukaryotes > Animals > Mammals > Primates)
Class: Organismal Systems > Sensory system

Within the compact cilia of the olfactory receptor neurons (ORNs) a cascade of enzymatic activity transduces the binding of an odorant molecule to a receptor into an electrical signal that can be transmitted to the brain. Odorant molecules bind to a receptor protein (R) coupled to an olfactory specific Gs-protein (G) and activate a type III adenylyl cyclase (AC), increasing intracellular cAMP levels. cAMP targets an olfactory-specific cyclic-nucleotide gated ion channel (CNG), allowing cations, particularly Na and Ca, to flow down their electrochemical gradients into the cell, depolarizing the ORN. Furthermore, the Ca entering the cell is able to activate a Ca-activated Cl channel, which would allow Cl to flow out of the cell, thus further increasing the depolarization. Elevated intracellular Ca causes adaptation by at least two different molecular steps: inhibition of the activity of adenylyl cyclase via CAMKII-dependent phosphorylation and down-regulation of the affinity of the CNG channel to cAMP.

Interactions and regulation
- OR4N4C group (OR4N4C, OR5I1, OR4M2B, OR52E2, OR52J3, OR51L1, OR51A7, OR51S1, OR51F2, OR52R1, OR4C46, OR4X2, OR4B1, OR52M1, OR52K2, OR5P2, OR5P3, OR8I2, OR2D3, OR2D2, OR52W1, OR56A4, OR56A1, OR2AP1, OR10P1, OR10AD1, OR10A7, OR4K14, OR4L1, OR11H6, OR4D2, OR7D4, OR7G1, OR1M1, OR1I1, OR10H4, OR2M5, OR2M3, OR2T12, OR14C36, OR2T34, OR2T10, OR2T4, OR2T11, OR10J5, OR2AJ1, OR2B11, OR10T2, OR6P1, OR10X1, OR10Z1, OR6K6, OR6N1, OR9A4, OR2Y1, OR9A2, OR2A14, OR6B1, OR2F2, OR13C5, OR13C8, OR13C3, OR13C4, OR13F1, OR1L8, OR1N2, OR1N1, OR52B4, OR52I2, OR51E1, OR10A5, OR2AG1, OR6B3, OR1Q1, OR7D2, OR56B4, OR8U1, OR4C16, OR4C11, OR4S2, OR4C6, OR5D14, OR5L1, OR5D18, OR5AS1, OR8K5, OR5T2, OR8H1, OR8K3, OR8J1, OR8U3, OR5M3, OR5M8, OR5M11, OR5AR1, OR8B12, OR8G5, OR10G8, OR10G9, OR10S1, OR6T1, OR4D5, OR6Q1, OR9I1, OR9Q1, OR9Q2, OR1S2, OR1S1, OR10Q1, OR5B17, OR5B21, OR5A2, OR5A1, OR4D6, OR4D11, OR52A1, OR6C74, OR6C3, OR2T6, OR1L4, OR52B2, OR4C3, OR4S1, OR51F1, OR1C1, OR1A2, OR2F1, OR2B6, OR1J4, OR2M4, OR2L2, OR2K2, OR7A17, OR5L2, OR5K1, OR5H1, OR10J1, OR8B8, OR8G1, OR10A3, OR10D3, OR12D2, OR12D1, OR11A1, OR10H3, OR10G3, OR10G2, OR10H2, OR10H1, OR8B2, OR7E24, OR7C2, OR7A5, OR7C1, OR4F3, OR4E2, OR4E1, OR4D1, OR2W1, OR2V1, OR2T1, OR2J2, OR2H1, OR1L3, OR1L1, OR1J2, OR51B5, OR10AG1, OR5J2, OR4C13, OR4C12, OR51V1, OR8D1, OR8D2, OR8B4, OR9G4, OR10A4, OR6C6, OR4K3, OR4N4, OR2Z1, OR10H5, OR2L13, OR14A16, OR2V2, OR13C9, OR13D1, OR8D4, OR5F1, OR5AP2, OR52L1, OR2AG2, OR52B6, OR2AT4, OR10A2, OR6C2, OR6C4, OR8S1, OR6S1, OR6F1, OR14K1, OR2W3, OR2T8, OR2T3, OR10R2, OR2T29, OR6V1, OR2A12, OR2A1, OR1J1, OR1B1, OR13H1, OR56B1, OR8G3, OR14A2, OR6B2, OR52K1, OR52I1, OR51D1, OR52A5, OR51B6, OR51M1, OR51Q1, OR51I1, OR51I2, OR52D1, OR52H1, OR52N4, OR56B2, OR52N5, OR52N2, OR52E6, OR52E8, OR52E4, OR52E5, OR56A3, OR56A5, OR10A6, OR4X1, OR5D13, OR5D16, OR5W2, OR8H2, OR8H3, OR5T3, OR5T1, OR8K1, OR5M9, OR5M10, OR5M1, OR9G1, OR5AK2, OR5B2, OR5B12, OR5AN1, OR4D10, OR4D9, OR10V1, OR6X1, OR6M1, OR10G4, OR10G7, OR8B3, OR8A1, OR5BS1, OR6C1, OR6C75, OR6C76, OR6C70, OR4N2, OR4K2, OR4Q2, OR4K13, OR4K17, OR4N5, OR11G2, OR11H7, OR11H4, OR5AU1, OR4M2, OR4F6, OR4F15, OR7G2, OR7G3, OR7A10, OR10K2, OR10K1, OR6Y1, OR6K3, OR10J4, OR11L1, OR2L8, OR2AK2, OR2L3, OR2M2, OR2T33, OR2M7, OR2G6, OR10AC1, OR2A25, OR13J1, OR13C2, OR1L6, OR5C1, OR1K1, OR2A5, OR2A7, OR51C1, OR51T1, OR51A4, OR51A2, OR2T2, OR2T5, OR14I1, OR5K2, OR2A42, OR2T27, OR2T35, OR4A47, OR4C45, OR5H14, OR5H15, OR5K3, OR5K4, OR6C65, OR6C68, OR11H12, OR4F21, OR5B3, OR9K2, OR4Q3, OR4M1, OR13G1, OR2B3, OR2J1, OR2J3, OR14J1, OR10C1, OR2A2, OR1D2, OR1F1, OR2C1, OR3A1, OR3A2, OR8U8, OR8U9, OR9G9, OR2S2, OR1D4, OR2B8, OR4F29, OR13A1, OR5H6, OR52E1, OR5H2, OR4K5, OR2H2, OR51G1, OR11H2, OR51B4, OR51B2, OR4C5, OR52N1, OR5AL1, OR10G6, OR4F5, OR2A4, OR4K1, OR6J1, OR5AC2, OR11H1, OR4F17, OR4K15, OR8J3, OR8J2, OR52P1, OR51G2, OR51E2, OR4P4, OR4C15, OR4A5, OR4A16, OR4A15, OR10W1, OR2AE1, OR4F16, OR9H1, OR6N2, OR6K2, OR2T7, OR2L5, OR2G3, OR2G2, OR2C3, OR5V1, OR2B2, OR12D3, OR1A1, OR1D5, OR1E1, OR1E2, OR1G1, OR3A3, OR6A2, OR5D3, OR1R1, 102723532 [OLFR], 107987545 [OLFR], 112268384 [OLFR], 124906796, 124906935 [OLFR], 128966576 [OLFR], 128966580 [OLFR]) activates GNAL group (GNAL, GNB1, GNG7, GNG13).
- GNAL group activates ADCY3.
- ADCY3 activates 3',5'-Cyclic AMP.
- 3',5'-Cyclic AMP activates CNGB1/CNGA2/CNGA4.
- Calcium cation activates ANO2.
- Calcium cation activates NCALD by binding.
- NCALD activates GUCY2D.
- GUCY2D activates 3',5'-Cyclic GMP.
- 3',5'-Cyclic GMP activates PRKG1/PRKG2 and CNGA3.
- GRK2/GRK3 inhibits OR4N4C group by phosphorylation.
- 3',5'-Cyclic AMP activates PRKACA/PRKACB/PRKACG.
- PRKACA/PRKACB/PRKACG inhibits OR4N4C group by phosphorylation.
- ARRB1/ARRB2 inhibits OR4N4C group by phosphorylation.
- RGS2 inhibits ADCY3.
- 3',5'-Cyclic GMP activates PDE2A.
- Calcium cation activates CALML6 group (CALML6, CALML5, CALM1, CALM2, CALM3, CALML3, CALML4) by binding.
- CALML6 group inhibits CNGB1/CNGA2/CNGA4.
- CALML6 group activates CAMK2A group (CAMK2A, CAMK2B, CAMK2D, CAMK2G) and PDE1A/PDE1C/PDE1B.
- CAMK2A group inhibits ADCY3 by phosphorylation.

Genes
- 102723532: olfactory receptor 4N4-like [K04257]
- OR4N4C (105369274): olfactory receptor family 4 subfamily N member 4C [K04257]
- OR5I1 (10798): olfactory receptor family 5 subfamily I member 1 [K04257]
- 107987545: olfactory receptor 2A7 [K04257]
- ADCY3 (109): adenylate cyclase 3 [K08043; EC 4.6.1.1]
- 112268384: olfactory receptor 2A1/2A42 [K04257]
- OR4M2B (118568804): olfactory receptor family 4 subfamily M member 2B [K04257]
- OR52E2 (119678): olfactory receptor family 52 subfamily E member 2 [K04257]
- OR52J3 (119679): olfactory receptor family 52 subfamily J member 3 [K04257]
- OR51L1 (119682): olfactory receptor family 51 subfamily L member 1 [K04257]
- OR51A7 (119687): olfactory receptor family 51 subfamily A member 7 [K04257]
- OR51S1 (119692): olfactory receptor family 51 subfamily S member 1 [K04257]
- OR51F2 (119694): olfactory receptor family 51 subfamily F member 2 [K04257]
- OR52R1 (119695): olfactory receptor family 52 subfamily R member 1 [K04257]
- OR4C46 (119749): olfactory receptor family 4 subfamily C member 46 [K04257]
- OR4X2 (119764): olfactory receptor family 4 subfamily X member 2 [K04257]
- OR4B1 (119765): olfactory receptor family 4 subfamily B member 1 [K04257]
- OR52M1 (119772): olfactory receptor family 52 subfamily M member 1 [K04257]
- OR52K2 (119774): olfactory receptor family 52 subfamily K member 2 [K04257]
- OR5P2 (120065): olfactory receptor family 5 subfamily P member 2 [K04257]
- OR5P3 (120066): olfactory receptor family 5 subfamily P member 3 [K04257]
- OR8I2 (120586): olfactory receptor family 8 subfamily I member 2 [K04257]
- OR2D3 (120775): olfactory receptor family 2 subfamily D member 3 [K04257]
- OR2D2 (120776): olfactory receptor family 2 subfamily D member 2 [K04257]
- OR52W1 (120787): olfactory receptor family 52 subfamily W member 1 [K04257]
- OR56A4 (120793): olfactory receptor family 56 subfamily A member 4 [K04257]
- OR56A1 (120796): olfactory receptor family 56 subfamily A member 1 [K04257]
- OR2AP1 (121129): olfactory receptor family 2 subfamily AP member 1 [K04257]
- OR10P1 (121130): olfactory receptor family 10 subfamily P member 1 [K04257]
- OR10AD1 (121275): olfactory receptor family 10 subfamily AD member 1 [K04257]
- OR10A7 (121364): olfactory receptor family 10 subfamily A member 7 [K04257]
- OR4K14 (122740): olfactory receptor family 4 subfamily K member 14 [K04257]
- OR4L1 (122742): olfactory receptor family 4 subfamily L member 1 [K04257]
- OR11H6 (122748): olfactory receptor family 11 subfamily H member 6 [K04257]
- SLC24A4 (123041): solute carrier family 24 member 4 [K13752]
- OR4D2 (124538): olfactory receptor family 4 subfamily D member 2 [K04257]
- CNGB1 (1258): cyclic nucleotide gated channel subunit beta 1 [K04952]
- OR7D4 (125958): olfactory receptor family 7 subfamily D member 4 [K04257]
- OR7G1 (125962): olfactory receptor family 7 subfamily G member 1 [K04257]
- OR1M1 (125963): olfactory receptor family 1 subfamily M member 1 [K04257]
- CNGA2 (1260): cyclic nucleotide gated channel subunit alpha 2 [K04949]
- CNGA3 (1261): cyclic nucleotide gated channel subunit alpha 3 [K04950]
- CNGA4 (1262): cyclic nucleotide gated channel subunit alpha 4 [K04951]
- OR1I1 (126370): olfactory receptor family 1 subfamily I member 1 [K04257]
- OR10H4 (126541): olfactory receptor family 10 subfamily H member 4 [K04257]
- OR2M5 (127059): olfactory receptor family 2 subfamily M member 5 [K04257]
- OR2M3 (127062): olfactory receptor family 2 subfamily M member 3 [K04257]
- OR2T12 (127064): olfactory receptor family 2 subfamily T member 12 [K04257]
- OR14C36 (127066): olfactory receptor family 14 subfamily C member 36 [K04257]
- OR2T34 (127068): olfactory receptor family 2 subfamily T member 34 [K04257]
- OR2T10 (127069): olfactory receptor family 2 subfamily T member 10 [K04257]
- OR2T4 (127074): olfactory receptor family 2 subfamily T member 4 [K04257]
- OR2T11 (127077): olfactory receptor family 2 subfamily T member 11 [K04257]
- OR10J5 (127385): olfactory receptor family 10 subfamily J member 5 [K04257]
- OR2AJ1 (127608): olfactory receptor family 2 subfamily AJ member 1 [K04257]
- OR2B11 (127623): olfactory receptor family 2 subfamily B member 11 [K04257]
- OR10T2 (128360): olfactory receptor family 10 subfamily T member 2 [K04257]
- OR6P1 (128366): olfactory receptor family 6 subfamily P member 1 [K04257]
- OR10X1 (128367): olfactory receptor family 10 subfamily X member 1 [K04257]
- OR10Z1 (128368): olfactory receptor family 10 subfamily Z member 1 [K04257]
- OR6K6 (128371): olfactory receptor family 6 subfamily K member 6 [K04257]
- OR6N1 (128372): olfactory receptor family 6 subfamily N member 1 [K04257]
- OR9A4 (130075): olfactory receptor family 9 subfamily A member 4 [K04257]
- OR2Y1 (134083): olfactory receptor family 2 subfamily Y member 1 [K04257]
- OR9A2 (135924): olfactory receptor family 9 subfamily A member 2 [K04257]
- OR2A14 (135941): olfactory receptor family 2 subfamily A member 14 [K04257]
- OR6B1 (135946): olfactory receptor family 6 subfamily B member 1 [K04257]
- OR2F2 (135948): olfactory receptor family 2 subfamily F member 2 [K04257]
- OR13C5 (138799): olfactory receptor family 13 subfamily C member 5 [K04257]
- OR13C8 (138802): olfactory receptor family 13 subfamily C member 8 [K04257]
- OR13C3 (138803): olfactory receptor family 13 subfamily C member 3 [K04257]
- OR13C4 (138804): olfactory receptor family 13 subfamily C member 4 [K04257]
- OR13F1 (138805): olfactory receptor family 13 subfamily F member 1 [K04257]
- OR1L8 (138881): olfactory receptor family 1 subfamily L member 8 [K04257]
- OR1N2 (138882): olfactory receptor family 1 subfamily N member 2 [K04257]
- OR1N1 (138883): olfactory receptor family 1 subfamily N member 1 [K04257]
- OR52B4 (143496): olfactory receptor family 52 subfamily B member 4 [K04257]
- OR52I2 (143502): olfactory receptor family 52 subfamily I member 2 [K04257]
- OR51E1 (143503): olfactory receptor family 51 subfamily E member 1 [K04257]
- OR10A5 (144124): olfactory receptor family 10 subfamily A member 5 [K04257]
- OR2AG1 (144125): olfactory receptor family 2 subfamily AG member 1 [K04257]
- OR6B3 (150681): olfactory receptor family 6 subfamily B member 3 [K04257]
- GRK2 (156): G protein-coupled receptor kinase 2 [K00910; EC 2.7.11.15]
- GRK3 (157): G protein-coupled receptor kinase 3 [K00910; EC 2.7.11.15]
- OR1Q1 (158131): olfactory receptor family 1 subfamily Q member 1 [K04257]
- OR7D2 (162998): olfactory receptor family 7 subfamily D member 2 [K04257]
- CALML6 (163688): calmodulin like 6 [K02183]
- OR56B4 (196335): olfactory receptor family 56 subfamily B member 4 [K04257]
- OR8U1 (219417): olfactory receptor family 8 subfamily U member 1 [K04257]
- OR4C16 (219428): olfactory receptor family 4 subfamily C member 16 [K04257]
- OR4C11 (219429): olfactory receptor family 4 subfamily C member 11 [K04257]
- OR4S2 (219431): olfactory receptor family 4 subfamily S member 2 [K04257]
- OR4C6 (219432): olfactory receptor family 4 subfamily C member 6 [K04257]
- OR5D14 (219436): olfactory receptor family 5 subfamily D member 14 [K04257]
- OR5L1 (219437): olfactory receptor family 5 subfamily L member 1 [K04257]
- OR5D18 (219438): olfactory receptor family 5 subfamily D member 18 [K04257]
- OR5AS1 (219447): olfactory receptor family 5 subfamily AS member 1 [K04257]
- OR8K5 (219453): olfactory receptor family 8 subfamily K member 5 [K04257]
- OR5T2 (219464): olfactory receptor family 5 subfamily T member 2 [K04257]
- OR8H1 (219469): olfactory receptor family 8 subfamily H member 1 [K04257]
- OR8K3 (219473): olfactory receptor family 8 subfamily K member 3 (gene/pseudogene) [K04257]
- OR8J1 (219477): olfactory receptor family 8 subfamily J member 1 [K04257]
- OR8U3 (219479): olfactory receptor family 8 subfamily U member 3 [K04257]
- OR5M3 (219482): olfactory receptor family 5 subfamily M member 3 [K04257]
- OR5M8 (219484): olfactory receptor family 5 subfamily M member 8 [K04257]
- OR5M11 (219487): olfactory receptor family 5 subfamily M member 11 [K04257]
- OR5AR1 (219493): olfactory receptor family 5 subfamily AR member 1 [K04257]
- OR8B12 (219858): olfactory receptor family 8 subfamily B member 12 [K04257]
- OR8G5 (219865): olfactory receptor family 8 subfamily G member 5 [K04257]
- OR10G8 (219869): olfactory receptor family 10 subfamily G member 8 [K04257]
- OR10G9 (219870): olfactory receptor family 10 subfamily G member 9 [K04257]
- OR10S1 (219873): olfactory receptor family 10 subfamily S member 1 [K04257]
- OR6T1 (219874): olfactory receptor family 6 subfamily T member 1 [K04257]
- OR4D5 (219875): olfactory receptor family 4 subfamily D member 5 [K04257]
- OR6Q1 (219952): olfactory receptor family 6 subfamily Q member 1 [K04257]
- OR9I1 (219954): olfactory receptor family 9 subfamily I member 1 [K04257]
- OR9Q1 (219956): olfactory receptor family 9 subfamily Q member 1 [K04257]
- OR9Q2 (219957): olfactory receptor family 9 subfamily Q member 2 [K04257]
- OR1S2 (219958): olfactory receptor family 1 subfamily S member 2 [K04257]
- OR1S1 (219959): olfactory receptor family 1 subfamily S member 1 [K04257]
- OR10Q1 (219960): olfactory receptor family 10 subfamily Q member 1 [K04257]
- OR5B17 (219965): olfactory receptor family 5 subfamily B member 17 [K04257]
- OR5B21 (219968): olfactory receptor family 5 subfamily B member 21 [K04257]
- OR5A2 (219981): olfactory receptor family 5 subfamily A member 2 [K04257]
- OR5A1 (219982): olfactory receptor family 5 subfamily A member 1 [K04257]
- OR4D6 (219983): olfactory receptor family 4 subfamily D member 6 [K04257]
- OR4D11 (219986): olfactory receptor family 4 subfamily D member 11 [K04257]
- OR52A1 (23538): olfactory receptor family 52 subfamily A member 1 [K04257]
- OR6C74 (254783): olfactory receptor family 6 subfamily C member 74 [K04257]
- OR6C3 (254786): olfactory receptor family 6 subfamily C member 3 [K04257]
- OR2T6 (254879): olfactory receptor family 2 subfamily T member 6 [K04257]
- OR1L4 (254973): olfactory receptor family 1 subfamily L member 4 [K04257]
- OR52B2 (255725): olfactory receptor family 52 subfamily B member 2 [K04257]
- OR4C3 (256144): olfactory receptor family 4 subfamily C member 3 [K04257]
- OR4S1 (256148): olfactory receptor family 4 subfamily S member 1 [K04257]
- OR51F1 (256892): olfactory receptor family 51 subfamily F member 1 [K04257]
- OR1C1 (26188): olfactory receptor family 1 subfamily C member 1 [K04257]
- OR1A2 (26189): olfactory receptor family 1 subfamily A member 2 [K04257]
- OR2F1 (26211): olfactory receptor family 2 subfamily F member 1 [K04257]
- OR2B6 (26212): olfactory receptor family 2 subfamily B member 6 [K04257]
- OR1J4 (26219): olfactory receptor family 1 subfamily J member 4 [K04257]
- OR2M4 (26245): olfactory receptor family 2 subfamily M member 4 [K04257]
- OR2L2 (26246): olfactory receptor family 2 subfamily L member 2 [K04257]
- OR2K2 (26248): olfactory receptor family 2 subfamily K member 2 [K04257]
- OR7A17 (26333): olfactory receptor family 7 subfamily A member 17 [K04257]
- OR5L2 (26338): olfactory receptor family 5 subfamily L member 2 [K04257]
- OR5K1 (26339): olfactory receptor family 5 subfamily K member 1 [K04257]
- OR5H1 (26341): olfactory receptor family 5 subfamily H member 1 [K04257]
- OR10J1 (26476): olfactory receptor family 10 subfamily J member 1 [K04257]
- OR8B8 (26493): olfactory receptor family 8 subfamily B member 8 [K04257]
- OR8G1 (26494): olfactory receptor family 8 subfamily G member 1 [K04257]
- OR10A3 (26496): olfactory receptor family 10 subfamily A member 3 [K04257]
- OR10D3 (26497): olfactory receptor family 10 subfamily D member 3 [K04257]
- OR12D2 (26529): olfactory receptor family 12 subfamily D member 2 [K04257]
- OR12D1 (26530): olfactory receptor family 12 subfamily D member 1 (gene/pseudogene) [K04257]
- OR11A1 (26531): olfactory receptor family 11 subfamily A member 1 [K04257]
- OR10H3 (26532): olfactory receptor family 10 subfamily H member 3 [K04257]
- OR10G3 (26533): olfactory receptor family 10 subfamily G member 3 [K04257]
- OR10G2 (26534): olfactory receptor family 10 subfamily G member 2 [K04257]
- OR10H2 (26538): olfactory receptor family 10 subfamily H member 2 [K04257]
- OR10H1 (26539): olfactory receptor family 10 subfamily H member 1 [K04257]
- OR8B2 (26595): olfactory receptor family 8 subfamily B member 2 [K04257]
- OR7E24 (26648): olfactory receptor family 7 subfamily E member 24 [K04257]
- OR7C2 (26658): olfactory receptor family 7 subfamily C member 2 [K04257]
- OR7A5 (26659): olfactory receptor family 7 subfamily A member 5 [K04257]
- OR7C1 (26664): olfactory receptor family 7 subfamily C member 1 [K04257]
- OR4F3 (26683): olfactory receptor family 4 subfamily F member 3 [K04257]
- OR4E2 (26686): olfactory receptor family 4 subfamily E member 2 [K04257]
- OR4E1 (26687): olfactory receptor family 4 subfamily E member 1 [K04257]
- OR4D1 (26689): olfactory receptor family 4 subfamily D member 1 [K04257]
- OR2W1 (26692): olfactory receptor family 2 subfamily W member 1 [K04257]
- OR2V1 (26693): olfactory receptor family 2 subfamily V member 1 [K04257]
- OR2T1 (26696): olfactory receptor family 2 subfamily T member 1 [K04257]
- OR2J2 (26707): olfactory receptor family 2 subfamily J member 2 [K04257]
- OR2H1 (26716): olfactory receptor family 2 subfamily H member 1 [K04257]
- OR1L3 (26735): olfactory receptor family 1 subfamily L member 3 [K04257]
- OR1L1 (26737): olfactory receptor family 1 subfamily L member 1 [K04257]
- OR1J2 (26740): olfactory receptor family 1 subfamily J member 2 [K04257]
- GNAL (2774): G protein subunit alpha L [K04633]
- GNB1 (2782): G protein subunit beta 1 [K04536]
- GNG7 (2788): G protein subunit gamma 7 [K04543]
- OR51B5 (282763): olfactory receptor family 51 subfamily B member 5 [K04257]
- OR10AG1 (282770): olfactory receptor family 10 subfamily AG member 1 [K04257]
- OR5J2 (282775): olfactory receptor family 5 subfamily J member 2 [K04257]
- OR4C13 (283092): olfactory receptor family 4 subfamily C member 13 [K04257]
- OR4C12 (283093): olfactory receptor family 4 subfamily C member 12 [K04257]
- OR51V1 (283111): olfactory receptor family 51 subfamily V member 1 [K04257]
- OR8D1 (283159): olfactory receptor family 8 subfamily D member 1 [K04257]
- OR8D2 (283160): olfactory receptor family 8 subfamily D member 2 [K04257]
- OR8B4 (283162): olfactory receptor family 8 subfamily B member 4 [K04257]
- OR9G4 (283189): olfactory receptor family 9 subfamily G member 4 [K04257]
- OR10A4 (283297): olfactory receptor family 10 subfamily A member 4 [K04257]
- OR6C6 (283365): olfactory receptor family 6 subfamily C member 6 [K04257]
- OR4K3 (283617): olfactory receptor family 4 subfamily K member 3 (gene/pseudogene) [K04257]
- OR4N4 (283694): olfactory receptor family 4 subfamily N member 4 [K04257]
- OR2Z1 (284383): olfactory receptor family 2 subfamily Z member 1 [K04257]
- OR10H5 (284433): olfactory receptor family 10 subfamily H member 5 [K04257]
- OR2L13 (284521): olfactory receptor family 2 subfamily L member 13 [K04257]
- OR14A16 (284532): olfactory receptor family 14 subfamily A member 16 [K04257]
- OR2V2 (285659): olfactory receptor family 2 subfamily V member 2 [K04257]
- OR13C9 (286362): olfactory receptor family 13 subfamily C member 9 [K04257]
- OR13D1 (286365): olfactory receptor family 13 subfamily D member 1 [K04257]
- GUCY2D (3000): guanylate cyclase 2D, retinal [K12321; EC 4.6.1.2]
- OR8D4 (338662): olfactory receptor family 8 subfamily D member 4 [K04257]
- OR5F1 (338674): olfactory receptor family 5 subfamily F member 1 [K04257]
- OR5AP2 (338675): olfactory receptor family 5 subfamily AP member 2 [K04257]
- OR52L1 (338751): olfactory receptor family 52 subfamily L member 1 [K04257]
- OR2AG2 (338755): olfactory receptor family 2 subfamily AG member 2 [K04257]
- OR52B6 (340980): olfactory receptor family 52 subfamily B member 6 [K04257]
- OR2AT4 (341152): olfactory receptor family 2 subfamily AT member 4 [K04257]
- OR10A2 (341276): olfactory receptor family 10 subfamily A member 2 [K04257]
- OR6C2 (341416): olfactory receptor family 6 subfamily C member 2 [K04257]
- OR6C4 (341418): olfactory receptor family 6 subfamily C member 4 [K04257]
- OR8S1 (341568): olfactory receptor family 8 subfamily S member 1 [K04257]
- OR6S1 (341799): olfactory receptor family 6 subfamily S member 1 [K04257]
- OR6F1 (343169): olfactory receptor family 6 subfamily F member 1 [K04257]
- OR14K1 (343170): olfactory receptor family 14 subfamily K member 1 [K04257]
- OR2W3 (343171): olfactory receptor family 2 subfamily W member 3 [K04257]
- OR2T8 (343172): olfactory receptor family 2 subfamily T member 8 [K04257]
- OR2T3 (343173): olfactory receptor family 2 subfamily T member 3 [K04257]
- OR10R2 (343406): olfactory receptor family 10 subfamily R member 2 [K04257]
- OR2T29 (343563): olfactory receptor family 2 subfamily T member 29 [K04257]
- OR6V1 (346517): olfactory receptor family 6 subfamily V member 1 [K04257]
- OR2A12 (346525): olfactory receptor family 2 subfamily A member 12 [K04257]
- OR2A1 (346528): olfactory receptor family 2 subfamily A member 1 [K04257]
- OR1J1 (347168): olfactory receptor family 1 subfamily J member 1 [K04257]
- OR1B1 (347169): olfactory receptor family 1 subfamily B member 1 [K04257]
- OR13H1 (347468): olfactory receptor family 13 subfamily H member 1 [K04257]
- OR56B1 (387748): olfactory receptor family 56 subfamily B member 1 [K04257]
- OR8G3 (387815): olfactory receptor family 8 subfamily G member 3 (gene/pseudogene) [K04257]
- OR14A2 (388761): olfactory receptor family 14 subfamily A member 2 [K04257]
- OR6B2 (389090): olfactory receptor family 6 subfamily B member 2 [K04257]
- OR52K1 (390036): olfactory receptor family 52 subfamily K member 1 [K04257]
- OR52I1 (390037): olfactory receptor family 52 subfamily I member 1 [K04257]
- OR51D1 (390038): olfactory receptor family 51 subfamily D member 1 [K04257]
- OR52A5 (390054): olfactory receptor family 52 subfamily A member 5 [K04257]
- OR51B6 (390058): olfactory receptor family 51 subfamily B member 6 [K04257]
- OR51M1 (390059): olfactory receptor family 51 subfamily M member 1 [K04257]
- OR51Q1 (390061): olfactory receptor family 51 subfamily Q member 1 [K04257]
- OR51I1 (390063): olfactory receptor family 51 subfamily I member 1 [K04257]
- OR51I2 (390064): olfactory receptor family 51 subfamily I member 2 [K04257]
- OR52D1 (390066): olfactory receptor family 52 subfamily D member 1 [K04257]
- OR52H1 (390067): olfactory receptor family 52 subfamily H member 1 [K04257]
- OR52N4 (390072): olfactory receptor family 52 subfamily N member 4 [K04257]
- OR56B2 (390073): olfactory receptor family 56 subfamily B member 2 [K04257]
- OR52N5 (390075): olfactory receptor family 52 subfamily N member 5 [K04257]
- OR52N2 (390077): olfactory receptor family 52 subfamily N member 2 [K04257]
- OR52E6 (390078): olfactory receptor family 52 subfamily E member 6 [K04257]
- OR52E8 (390079): olfactory receptor family 52 subfamily E member 8 [K04257]
- OR52E4 (390081): olfactory receptor family 52 subfamily E member 4 [K04257]
- OR52E5 (390082): olfactory receptor family 52 subfamily E member 5 [K04257]
- OR56A3 (390083): olfactory receptor family 56 subfamily A member 3 [K04257]
- OR56A5 (390084): olfactory receptor family 56 subfamily A member 5 [K04257]
- OR10A6 (390093): olfactory receptor family 10 subfamily A member 6 (gene/pseudogene) [K04257]
- OR4X1 (390113): olfactory receptor family 4 subfamily X member 1 [K04257]
- OR5D13 (390142): olfactory receptor family 5 subfamily D member 13 [K04257]
- OR5D16 (390144): olfactory receptor family 5 subfamily D member 16 [K04257]
- OR5W2 (390148): olfactory receptor family 5 subfamily W member 2 [K04257]
- OR8H2 (390151): olfactory receptor family 8 subfamily H member 2 [K04257]
- OR8H3 (390152): olfactory receptor family 8 subfamily H member 3 [K04257]
- OR5T3 (390154): olfactory receptor family 5 subfamily T member 3 [K04257]
- OR5T1 (390155): olfactory receptor family 5 subfamily T member 1 [K04257]
- OR8K1 (390157): olfactory receptor family 8 subfamily K member 1 [K04257]
- OR5M9 (390162): olfactory receptor family 5 subfamily M member 9 [K04257]
- OR5M10 (390167): olfactory receptor family 5 subfamily M member 10 [K04257]
- OR5M1 (390168): olfactory receptor family 5 subfamily M member 1 [K04257]
- OR9G1 (390174): olfactory receptor family 9 subfamily G member 1 [K04257]
- OR5AK2 (390181): olfactory receptor family 5 subfamily AK member 2 [K04257]
- OR5B2 (390190): olfactory receptor family 5 subfamily B member 2 [K04257]
- OR5B12 (390191): olfactory receptor family 5 subfamily B member 12 [K04257]
- OR5AN1 (390195): olfactory receptor family 5 subfamily AN member 1 [K04257]
- OR4D10 (390197): olfactory receptor family 4 subfamily D member 10 [K04257]
- OR4D9 (390199): olfactory receptor family 4 subfamily D member 9 [K04257]
- OR10V1 (390201): olfactory receptor family 10 subfamily V member 1 [K04257]
- OR6X1 (390260): olfactory receptor family 6 subfamily X member 1 [K04257]
- OR6M1 (390261): olfactory receptor family 6 subfamily M member 1 [K04257]
- OR10G4 (390264): olfactory receptor family 10 subfamily G member 4 [K04257]
- OR10G7 (390265): olfactory receptor family 10 subfamily G member 7 [K04257]
- OR8B3 (390271): olfactory receptor family 8 subfamily B member 3 [K04257]
- OR8A1 (390275): olfactory receptor family 8 subfamily A member 1 [K04257]
- OR5BS1 (390313): olfactory receptor family 5 subfamily BS member 1 [K04257]
- OR6C1 (390321): olfactory receptor family 6 subfamily C member 1 [K04257]
- OR6C75 (390323): olfactory receptor family 6 subfamily C member 75 [K04257]
- OR6C76 (390326): olfactory receptor family 6 subfamily C member 76 [K04257]
- OR6C70 (390327): olfactory receptor family 6 subfamily C member 70 [K04257]
- OR4N2 (390429): olfactory receptor family 4 subfamily N member 2 [K04257]
- OR4K2 (390431): olfactory receptor family 4 subfamily K member 2 [K04257]
- OR4Q2 (390432): olfactory receptor family 4 subfamily Q member 2 (gene/pseudogene) [K04257]
- OR4K13 (390433): olfactory receptor family 4 subfamily K member 13 [K04257]
- OR4K17 (390436): olfactory receptor family 4 subfamily K member 17 [K04257]
- OR4N5 (390437): olfactory receptor family 4 subfamily N member 5 [K04257]
- OR11G2 (390439): olfactory receptor family 11 subfamily G member 2 [K04257]
- OR11H7 (390441): olfactory receptor family 11 subfamily H member 7 (gene/pseudogene) [K04257]
- OR11H4 (390442): olfactory receptor family 11 subfamily H member 4 [K04257]
- OR5AU1 (390445): olfactory receptor family 5 subfamily AU member 1 [K04257]
- OR4M2 (390538): olfactory receptor family 4 subfamily M member 2 [K04257]
- OR4F6 (390648): olfactory receptor family 4 subfamily F member 6 [K04257]
- OR4F15 (390649): olfactory receptor family 4 subfamily F member 15 [K04257]
- OR7G2 (390882): olfactory receptor family 7 subfamily G member 2 [K04257]
- OR7G3 (390883): olfactory receptor family 7 subfamily G member 3 [K04257]
- OR7A10 (390892): olfactory receptor family 7 subfamily A member 10 [K04257]
- OR10K2 (391107): olfactory receptor family 10 subfamily K member 2 [K04257]
- OR10K1 (391109): olfactory receptor family 10 subfamily K member 1 [K04257]
- OR6Y1 (391112): olfactory receptor family 6 subfamily Y member 1 [K04257]
- OR6K3 (391114): olfactory receptor family 6 subfamily K member 3 [K04257]
- OR10J4 (391121): olfactory receptor family 10 subfamily J member 4 (gene/pseudogene) [K04257]
- OR11L1 (391189): olfactory receptor family 11 subfamily L member 1 [K04257]
- OR2L8 (391190): olfactory receptor family 2 subfamily L member 8 [K04257]
- OR2AK2 (391191): olfactory receptor family 2 subfamily AK member 2 [K04257]
- OR2L3 (391192): olfactory receptor family 2 subfamily L member 3 [K04257]
- OR2M2 (391194): olfactory receptor family 2 subfamily M member 2 [K04257]
- OR2T33 (391195): olfactory receptor family 2 subfamily T member 33 [K04257]
- OR2M7 (391196): olfactory receptor family 2 subfamily M member 7 [K04257]
- OR2G6 (391211): olfactory receptor family 2 subfamily G member 6 [K04257]
- OR10AC1 (392133): olfactory receptor family 10 subfamily AC member 1 (gene/pseudogene) [K04257]
- OR2A25 (392138): olfactory receptor family 2 subfamily A member 25 [K04257]
- OR13J1 (392309): olfactory receptor family 13 subfamily J member 1 [K04257]
- OR13C2 (392376): olfactory receptor family 13 subfamily C member 2 [K04257]
- OR1L6 (392390): olfactory receptor family 1 subfamily L member 6 [K04257]
- OR5C1 (392391): olfactory receptor family 5 subfamily C member 1 [K04257]
- OR1K1 (392392): olfactory receptor family 1 subfamily K member 1 [K04257]
- OR2A5 (393046): olfactory receptor family 2 subfamily A member 5 [K04257]
- OR2A7 (401427): olfactory receptor family 2 subfamily A member 7 [K04257]
- OR51C1 (401661): olfactory receptor family 51 subfamily C member 1 [K04257]
- OR51T1 (401665): olfactory receptor family 51 subfamily T member 1 [K04257]
- OR51A4 (401666): olfactory receptor family 51 subfamily A member 4 [K04257]
- OR51A2 (401667): olfactory receptor family 51 subfamily A member 2 [K04257]
- OR2T2 (401992): olfactory receptor family 2 subfamily T member 2 [K04257]
- OR2T5 (401993): olfactory receptor family 2 subfamily T member 5 [K04257]
- OR14I1 (401994): olfactory receptor family 14 subfamily I member 1 [K04257]
- OR5K2 (402135): olfactory receptor family 5 subfamily K member 2 [K04257]
- OR2A42 (402317): olfactory receptor family 2 subfamily A member 42 [K04257]
- OR2T27 (403239): olfactory receptor family 2 subfamily T member 27 [K04257]
- OR2T35 (403244): olfactory receptor family 2 subfamily T member 35 (gene/pseudogene) [K04257]
- OR4A47 (403253): olfactory receptor family 4 subfamily A member 47 [K04257]
- OR4C45 (403257): olfactory receptor family 4 subfamily C member 45 (gene/pseudogene) [K04257]
- OR5H14 (403273): olfactory receptor family 5 subfamily H member 14 [K04257]
- OR5H15 (403274): olfactory receptor family 5 subfamily H member 15 [K04257]
- OR5K3 (403277): olfactory receptor family 5 subfamily K member 3 [K04257]
- OR5K4 (403278): olfactory receptor family 5 subfamily K member 4 [K04257]
- OR6C65 (403282): olfactory receptor family 6 subfamily C member 65 [K04257]
- OR6C68 (403284): olfactory receptor family 6 subfamily C member 68 [K04257]
- ARRB1 (408): arrestin beta 1 [K04439]
- ARRB2 (409): arrestin beta 2 [K04439]
- OR11H12 (440153): olfactory receptor family 11 subfamily H member 12 [K04257]
- OR4F21 (441308): olfactory receptor family 4 subfamily F member 21 [K04257]
- OR5B3 (441608): olfactory receptor family 5 subfamily B member 3 [K04257]
- OR9K2 (441639): olfactory receptor family 9 subfamily K member 2 [K04257]
- OR4Q3 (441669): olfactory receptor family 4 subfamily Q member 3 [K04257]
- OR4M1 (441670): olfactory receptor family 4 subfamily M member 1 [K04257]
- OR13G1 (441933): olfactory receptor family 13 subfamily G member 1 [K04257]
- OR2B3 (442184): olfactory receptor family 2 subfamily B member 3 [K04257]
- OR2J1 (442185): olfactory receptor family 2 subfamily J member 1 [K04257]
- OR2J3 (442186): olfactory receptor family 2 subfamily J member 3 [K04257]
- OR14J1 (442191): olfactory receptor family 14 subfamily J member 1 [K04257]
- OR10C1 (442194): olfactory receptor family 10 subfamily C member 1 [K04257]
- OR2A2 (442361): olfactory receptor family 2 subfamily A member 2 [K04257]
- OR1D2 (4991): olfactory receptor family 1 subfamily D member 2 [K04257]
- OR1F1 (4992): olfactory receptor family 1 subfamily F member 1 [K04257]
- OR2C1 (4993): olfactory receptor family 2 subfamily C member 1 [K04257]
- OR3A1 (4994): olfactory receptor family 3 subfamily A member 1 [K04257]
- OR3A2 (4995): olfactory receptor family 3 subfamily A member 2 [K04257]
- OR8U8 (504189): olfactory receptor family 8 subfamily U member 8 [K04257]
- OR8U9 (504190): olfactory receptor family 8 subfamily U member 9 [K04257]
- OR9G9 (504191): olfactory receptor family 9 subfamily G member 9 [K04257]
- PDE1A (5136): phosphodiesterase 1A [K13755; EC 3.1.4.17]
- PDE1C (5137): phosphodiesterase 1C [K13755; EC 3.1.4.17]
- PDE2A (5138): phosphodiesterase 2A [K18283; EC 3.1.4.17]
- PDE1B (5153): phosphodiesterase 1B [K13755; EC 3.1.4.17]
- GNG13 (51764): G protein subunit gamma 13 [K04547]
- CALML5 (51806): calmodulin like 5 [K02183]
- PRKACA (5566): protein kinase cAMP-activated catalytic subunit alpha [K04345; EC 2.7.11.11]
- PRKACB (5567): protein kinase cAMP-activated catalytic subunit beta [K04345; EC 2.7.11.11]
- PRKACG (5568): protein kinase cAMP-activated catalytic subunit gamma [K04345; EC 2.7.11.11]
- PRKG1 (5592): protein kinase cGMP-dependent 1 [K07376; EC 2.7.11.12]
- PRKG2 (5593): protein kinase cGMP-dependent 2 [K07376, K19477; EC 2.7.11.12, 2.7.11.12]
- OR2S2 (56656): olfactory receptor family 2 subfamily S member 2 [K04257]
- ANO2 (57101): anoctamin 2 [K19497]
- RGS2 (5997): regulator of G protein signaling 2 [K18154]
- OR1D4 (653166): olfactory receptor family 1 subfamily D member 4 [K04257]
- SLC8A2 (6543): solute carrier family 8 member A2 [K05849]
- SLC8A1 (6546): solute carrier family 8 member A1 [K05849]
- SLC8A3 (6547): solute carrier family 8 member A3 [K05849]
- OR2B8 (65944): olfactory receptor family 2 subfamily B member 8 (gene/pseudogene) [K04257]
- OR4F29 (729759): olfactory receptor family 4 subfamily F member 29 [K04257]
- OR13A1 (79290): olfactory receptor family 13 subfamily A member 1 [K04257]
- OR5H6 (79295): olfactory receptor family 5 subfamily H member 6 [K04257]
- OR52E1 (79296): olfactory receptor family 52 subfamily E member 1 (gene/pseudogene) [K04257]
- OR5H2 (79310): olfactory receptor family 5 subfamily H member 2 [K04257]
- OR4K5 (79317): olfactory receptor family 4 subfamily K member 5 [K04257]
- OR2H2 (7932): olfactory receptor family 2 subfamily H member 2 [K04257]
- OR51G1 (79324): olfactory receptor family 51 subfamily G member 1 [K04257]
- OR11H2 (79334): olfactory receptor family 11 subfamily H member 2 [K04257]
- OR51B4 (79339): olfactory receptor family 51 subfamily B member 4 [K04257]
- OR51B2 (79345): olfactory receptor family 51 subfamily B member 2 [K04257]
- OR4C5 (79346): olfactory receptor family 4 subfamily C member 5 [K04257]
- OR52N1 (79473): olfactory receptor family 52 subfamily N member 1 [K04257]
- OR5AL1 (79482): olfactory receptor family 5 subfamily AL member 1 (gene/pseudogene) [K04257]
- OR10G6 (79490): olfactory receptor family 10 subfamily G member 6 [K04257]
- OR4F5 (79501): olfactory receptor family 4 subfamily F member 5 [K04257]
- OR2A4 (79541): olfactory receptor family 2 subfamily A member 4 [K04257]
- OR4K1 (79544): olfactory receptor family 4 subfamily K member 1 [K04257]
- OR6J1 (79549): olfactory receptor family 6 subfamily J member 1 [K04257]
- CALM1 (801): calmodulin 1 [K02183]
- CALM2 (805): calmodulin 2 [K02183]
- CALM3 (808): calmodulin 3 [K02183]
- CALML3 (810): calmodulin like 3 [K02183]
- OR5AC2 (81050): olfactory receptor family 5 subfamily AC member 2 [K04257]
- OR11H1 (81061): olfactory receptor family 11 subfamily H member 1 [K04257]
- OR4F17 (81099): olfactory receptor family 4 subfamily F member 17 [K04257]
- OR4K15 (81127): olfactory receptor family 4 subfamily K member 15 [K04257]
- OR8J3 (81168): olfactory receptor family 8 subfamily J member 3 [K04257]
- OR8J2 (81169): olfactory receptor family 8 subfamily J member 2 (gene/pseudogene) [K04257]
- OR52P1 (81248): olfactory receptor family 52 subfamily P member 1 (gene/pseudogene) [K04257]
- OR51G2 (81282): olfactory receptor family 51 subfamily G member 2 [K04257]
- OR51E2 (81285): olfactory receptor family 51 subfamily E member 2 [K04257]
- OR4P4 (81300): olfactory receptor family 4 subfamily P member 4 [K04257]
- OR4C15 (81309): olfactory receptor family 4 subfamily C member 15 [K04257]
- OR4A5 (81318): olfactory receptor family 4 subfamily A member 5 [K04257]
- OR4A16 (81327): olfactory receptor family 4 subfamily A member 16 [K04257]
- OR4A15 (81328): olfactory receptor family 4 subfamily A member 15 [K04257]
- OR10W1 (81341): olfactory receptor family 10 subfamily W member 1 [K04257]
- OR2AE1 (81392): olfactory receptor family 2 subfamily AE member 1 [K04257]
- OR4F16 (81399): olfactory receptor family 4 subfamily F member 16 [K04257]
- OR9H1 (81439): olfactory receptor family 9 subfamily H member 1 pseudogene (gene/pseudogene) [K04257]
- OR6N2 (81442): olfactory receptor family 6 subfamily N member 2 [K04257]
- OR6K2 (81448): olfactory receptor family 6 subfamily K member 2 [K04257]
- OR2L5 (81466): olfactory receptor family 2 subfamily L member 5 [K04257]
- OR2G3 (81469): olfactory receptor family 2 subfamily G member 3 [K04257]
- OR2G2 (81470): olfactory receptor family 2 subfamily G member 2 [K04257]
- OR2C3 (81472): olfactory receptor family 2 subfamily C member 3 [K04257]
- CAMK2A (815): calcium/calmodulin dependent protein kinase II alpha [K04515; EC 2.7.11.17]
- CAMK2B (816): calcium/calmodulin dependent protein kinase II beta [K04515; EC 2.7.11.17]
- OR5V1 (81696): olfactory receptor family 5 subfamily V member 1 [K04257]
- OR2B2 (81697): olfactory receptor family 2 subfamily B member 2 [K04257]
- CAMK2D (817): calcium/calmodulin dependent protein kinase II delta [K04515; EC 2.7.11.17]
- OR12D3 (81797): olfactory receptor family 12 subfamily D member 3 [K04257]
- CAMK2G (818): calcium/calmodulin dependent protein kinase II gamma [K04515; EC 2.7.11.17]
- OR1A1 (8383): olfactory receptor family 1 subfamily A member 1 [K04257]
- OR1D5 (8386): olfactory receptor family 1 subfamily D member 5 [K04257]
- OR1E1 (8387): olfactory receptor family 1 subfamily E member 1 [K04257]
- OR1E2 (8388): olfactory receptor family 1 subfamily E member 2 [K04257]
- OR1G1 (8390): olfactory receptor family 1 subfamily G member 1 [K04257]
- OR3A3 (8392): olfactory receptor family 3 subfamily A member 3 [K04257]
- NCALD (83988): neurocalcin delta [K19695]
- OR6A2 (8590): olfactory receptor family 6 subfamily A member 2 [K04257]
- OR5D3 (8594): olfactory receptor family 5 subfamily D member 3 [K04257]
- CALML4 (91860): calmodulin like 4 [K02183]
- OR1R1 (9596): olfactory receptor family 1 subfamily R member 1 [K04257]

Compounds on the reference map, across all species
AMP; Calcium cation; GMP; Potassium cation; 3',5'-Cyclic AMP; Cl-; 3',5'-Cyclic GMP; Sodium cation

Related pathways
- Purine metabolism; cAMP signaling pathway

References
- Kaupp UB. Olfactory signalling in vertebrates and insects: differences and commonalities. Nat Rev Neurosci 11:188-200 (2010) doi:10.1038/nrn2789
- Peterlin Z et al. The state of the art of odorant receptor deorphanization: a report from the orphanage. J Gen Physiol 143:527-42 (2014) doi:10.1085/jgp.201311151
- Kato A and Touhara K. Mammalian olfactory receptors: pharmacology, G protein coupling and desensitization. Cell Mol Life Sci 66:3743-53 (2009) doi:10.1007/s00018-009-0111-6
- Firestein S. How the olfactory system makes sense of scents. Nature 413:211-8 (2001) doi:10.1038/35093026
- Ache BW and Young JM. Olfaction: diverse species, conserved principles. Neuron 48:417-30 (2005) doi:10.1016/j.neuron.2005.10.022
- Zufall F and Leinders-Zufall T. The cellular and molecular basis of odor adaptation. Chem Senses 25:473-81 (2000) doi:10.1093/chemse/25.4.473
- Lodovichi C and Belluscio L. Odorant receptors in the formation of the olfactory bulb circuitry. Physiology (Bethesda) 27:200-12 (2012) doi:10.1152/physiol.00015.2012
- Kohout TA and Lefkowitz RJ. Regulation of G protein-coupled receptor kinases and arrestins during receptor desensitization. Mol Pharmacol 63:9-18 (2003) doi:10.1124/mol.63.1.9
- De Palo G et al. A dynamical feedback model for adaptation in the olfactory transduction pathway. Biophys J 102:2677-86 (2012) doi:10.1016/j.bpj.2012.04.040
- Zufall F and Munger SD. Receptor guanylyl cyclases in mammalian olfactory function. Mol Cell Biochem 334:191-7 (2010) doi:10.1007/s11010-009-0325-9
- Duda T and Sharma RK. Ca2+-modulated ONE-GC odorant signal transduction. FEBS Lett 583:1327-30 (2009) doi:10.1016/j.febslet.2009.03.036
